Reaction catalysed:
- narbomycin + 2 reduced [2Fe-2S]-[ferredoxin] + O2 + 2 H(+) = pikromycin + 2 oxidized [2Fe-2S]-[ferredoxin] + H2O
- narbomycin + 2 reduced [2Fe-2S]-[ferredoxin] + O2 + 2 H(+) = neopikromycin + 2 oxidized [2Fe-2S]-[ferredoxin] + H2O
- narbomycin + 4 reduced [2Fe-2S]-[ferredoxin] + 2 O2 + 4 H(+) = novapikromycin + 4 oxidized [2Fe-2S]-[ferredoxin] + 2 H2O
- 10-deoxymethymycin + 2 reduced [2Fe-2S]-[ferredoxin] + O2 + 2 H(+) = methymycin + 2 oxidized [2Fe-2S]-[ferredoxin] + H2O
- 10-deoxymethymycin + 2 reduced [2Fe-2S]-[ferredoxin] + O2 + 2 H(+) = neomethymycin + 2 oxidized [2Fe-2S]-[ferredoxin] + H2O
- 10-deoxymethymycin + 4 reduced [2Fe-2S]-[ferredoxin] + 2 O2 + 4 H(+) = novamethymycin + 4 oxidized [2Fe-2S]-[ferredoxin] + 2 H2O
Rhea reactions: narbomycin + 2 reduced [2Fe-2S]-[ferredoxin] + O2 + 2 H(+) = pikromycin + 2 oxidized [2Fe-2S]-[ferredoxin] + H2O (RHEA:39887); narbomycin + 2 reduced [2Fe-2S]-[ferredoxin] + O2 + 2 H(+) = neopikromycin + 2 oxidized [2Fe-2S]-[ferredoxin] + H2O (RHEA:40531); narbomycin + 4 reduced [2Fe-2S]-[ferredoxin] + 2 O2 + 4 H(+) = novapikromycin + 4 oxidized [2Fe-2S]-[ferredoxin] + 2 H2O (RHEA:40535); 10-deoxymethymycin + 2 reduced [2Fe-2S]-[ferredoxin] + O2 + 2 H(+) = methymycin + 2 oxidized [2Fe-2S]-[ferredoxin] + H2O (RHEA:40539); 10-deoxymethymycin + 2 reduced [2Fe-2S]-[ferredoxin] + O2 + 2 H(+) = neomethymycin + 2 oxidized [2Fe-2S]-[ferredoxin] + H2O (RHEA:40543); 10-deoxymethymycin + 4 reduced [2Fe-2S]-[ferredoxin] + 2 O2 + 4 H(+) = novamethymycin + 4 oxidized [2Fe-2S]-[ferredoxin] + 2 H2O (RHEA:40547)
Cofactors recorded on its proteins: heme (1)
Pathways recorded on its proteins:
- Antibiotic biosynthesis (1)

Swiss-Prot proteins (1 in 1 organisms):
- Streptomyces venezuelae: pikC (O87605)

This is EC 1.14.15.33, pikromycin synthase.
Other names: CYP107L1
Class: Oxidoreductases (EC 1.-.-.-) > Acting on paired donors, with incorporation or reduction of molecular oxygen. The oxygen incorporated need not be derived from O2 (EC 1.14.-.-) > With reduced iron-sulfur protein as one donor, and incorporation of one atom of oxygen (EC 1.14.15.-)
Comments:
- A cytochrome P450 (heme-thiolate) protein.
- Involved in the biosynthesis of a number of bacterial macrolide antibiotics containing a desosamine glycoside unit.
- With narbomycin it hydroxylates at either C-12 to give pikromycin or C-14 to give neopikromycin or both positions to give narvopikromycin.
- With 10-deoxymethymycin it hydroxylates at either C-10 to give methymycin or C-12 to give neomethymycin or both positions to give novamethymycin.
- Formerly EC 1.14.13.185.
